Biosynthesis of tubulysin A in Archangium disciforme

Organism: Archangium disciforme (NCBI taxon 38)
Biosynthetic class: NRPS, Type I; PKS
Locus: AJ620477.1
Annotation: completeness unknown, quality questionable.

Compounds
- tubulysin A: C43H65N5O10S, 843.4452 Da; SMILES CCC(C)C(NC(=O)C1CCCCN1C)C(=O)N(COC(=O)CC(C)C)C(CC(OC(C)=O)C1=NC(=CS1)C(=O)NC(CC(C)C(O)=O)CC1=CC=C(O)C=C1)C(C)C; bioactivity: cytotoxic; database ids npatlas:NPA016692

Genes, in cluster order
- CAF05629.1 (1103 aa, - strand): hypothetical protein
- CAF05630.1 (417 aa, - strand): hypothetical protein. predicted role: regulatory
- CAF05631.1 (481 aa, + strand): hypothetical protein. predicted role: regulatory
- CAF05632.1 (746 aa, - strand): hypothetical protein
- CAF05633.1 (547 aa, - strand): hypothetical protein. predicted role: other
- CAF05634.1 (346 aa, + strand): hypothetical protein. predicted role: other
- CAF05635.1 (332 aa, - strand): hypothetical protein. predicted role: biosynthetic, additional
- CAF05636.1 (214 aa, + strand): hypothetical protein. predicted role: regulatory
- CAF05637.1 (378 aa, + strand): hypothetical protein
- CAF05638.1 (781 aa, - strand): hypothetical protein
- CAF05639.1 (388 aa, + strand): hypothetical protein. predicted role: regulatory; domains Pkinase
- CAF05640.1 (640 aa, + strand): hypothetical protein. predicted role: regulatory; domains Pkinase
- CAF05641.1 (306 aa, + strand): hypothetical protein
- CAF05642.1 (180 aa, + strand): hypothetical protein
- tubA (CAF05643.1; 390 aa, + strand): TubA protein. predicted role: biosynthetic, additional; domain order Condensation_DCL
- CAF05644.1 (219 aa, - strand): hypothetical protein
- tubZ (CAF05645.1; 373 aa, - strand): TubZ protein. predicted role: biosynthetic, additional
- CAF05646.1 (405 aa, - strand): hypothetical protein. predicted role: other
- tubB (CAF05647.1; 1541 aa, + strand): TubB protein. predicted role: biosynthetic; domain order Condensation_LCL - AMP-binding - nMT - PCP
- tubC (CAF05648.1; 2625 aa, + strand): TubC protein. predicted role: biosynthetic; domain order Condensation_LCL - AMP-binding - PCP - Condensation_LCL - AMP-binding - nMT - PCP
- tubD (CAF05649.1; 3515 aa, + strand): TubD protein. predicted role: biosynthetic; domain order PKS_KS(Hybrid-KS) - PKS_AT - PKS_KR - PKS_DH2 - PKS_ER - PCP - Heterocyclization - AMP-binding - PP-binding
- tubE (CAF05650.1; 1181 aa, + strand): TubE protein. predicted role: biosynthetic; domain order Condensation_LCL - CAL_domain - PCP
- tubF (CAF05651.1; 2837 aa, + strand): TubF protein. predicted role: biosynthetic; domain order PKS_KS(Hybrid-KS) - PKS_AT - PKS_KR - cMT - PKS_KR - PKS_DH2 - PKS_ER - PCP - Thioesterase
- CAF05652.1 (351 aa, - strand): patatin-like protein
- CAF05653.1 (351 aa, - strand): patatin-like protein
- CAF05654.1 (234 aa, - strand): hypothetical protein
- CAF05655.1 (385 aa, + strand): hypothetical protein
- tubG (CAF05656.1; 252 aa, + strand): TubG protein
- CAF05657.1 (308 aa, + strand): hypothetical protein
- CAF05658.1 (293 aa, + strand): hypothetical protein
- CAF05659.1 (478 aa, - strand): hypothetical protein. predicted role: biosynthetic, additional
- CAF05660.1 (358 aa, - strand): pyrroline carboxylate reductase-like protein

Assembly line
Module Unk01 on tubB (NRPS type1): adenylation selecting pipecolic acid

References: PMID 15324808